corosolic acid
Rattus norvegicus, Comparative Toxicogenomics Database, MeSH C113861

Interactions in context:
- corosolic acid inhibits the reaction [Ethanol results in increased secretion of ALT protein] (PMID 26033013)
- corosolic acid inhibits the reaction [Doxorubicin results in increased expression of BAX protein] (PMID 34296331)
- corosolic acid inhibits the reaction [Ethanol results in increased expression of BAX protein] (PMID 26033013)
- PRKAA2 protein promotes the reaction [corosolic acid inhibits the reaction [Doxorubicin results in increased expression of BAX protein]] (PMID 34296331)
- TFEB protein promotes the reaction [corosolic acid inhibits the reaction [Doxorubicin results in increased expression of BAX protein]] (PMID 34296331)
- corosolic acid inhibits the reaction [Doxorubicin results in decreased expression of BCL2 protein] (PMID 34296331)
- PRKAA2 protein promotes the reaction [corosolic acid inhibits the reaction [Doxorubicin results in decreased expression of BCL2 protein]] (PMID 34296331)
- TFEB protein promotes the reaction [corosolic acid inhibits the reaction [Doxorubicin results in decreased expression of BCL2 protein]] (PMID 34296331)
- corosolic acid inhibits the reaction [Ethanol results in increased cleavage of CASP3 protein] (PMID 26033013)
- corosolic acid inhibits the reaction [Doxorubicin results in increased expression of CYBB protein] (PMID 34296331)
- PRKAA2 protein promotes the reaction [corosolic acid inhibits the reaction [Doxorubicin results in increased expression of CYBB protein]] (PMID 34296331)
- corosolic acid inhibits the reaction [Doxorubicin results in decreased expression of LAMP2 protein] (PMID 34296331)
- TFEB protein promotes the reaction [corosolic acid inhibits the reaction [Doxorubicin results in decreased expression of LAMP2 protein]] (PMID 34296331)
- corosolic acid inhibits the reaction [Ethanol results in increased expression of ORAI1 protein] (PMID 26033013)
- corosolic acid inhibits the reaction [Doxorubicin results in increased expression of SQSTM1 protein] (PMID 34296331)
- TFEB protein promotes the reaction [corosolic acid inhibits the reaction [Doxorubicin results in increased expression of SQSTM1 protein]] (PMID 34296331)
- corosolic acid inhibits the reaction [Ethanol results in increased expression of STIM1 protein] (PMID 26033013)
- TFEB protein results in increased susceptibility to corosolic acid (PMID 34296331)

Effects on cell and tissue processes:
- corosolic acid inhibits the reaction [Ethanol results in increased apoptotic process], in Liver, Cell Line (PMID 26033013)
- bafilomycin A1 inhibits the reaction [corosolic acid inhibits the reaction [Doxorubicin results in increased autophagosome-lysosome fusion]], in Myocytes, Cardiac, Cell Line (PMID 34296331)
- corosolic acid inhibits the reaction [Doxorubicin inhibits the reaction [bafilomycin A1 results in decreased autophagosome-lysosome fusion]], in Myocytes, Cardiac, Cell Line (PMID 34296331)
- corosolic acid inhibits the reaction [Doxorubicin results in increased autophagosome-lysosome fusion], in Myocytes, Cardiac, Cell Line (PMID 34296331)
- corosolic acid inhibits the reaction [Ethanol results in decreased cell population proliferation], in Liver, Cell Line (PMID 26033013)
- corosolic acid inhibits the reaction [Doxorubicin results in decreased lysosomal lumen acidification], in Myocytes, Cardiac, Cell Line (PMID 34296331)
- corosolic acid inhibits the reaction [Doxorubicin results in increased negative regulation of autophagosome maturation], in Myocytes, Cardiac, Cell Line (PMID 34296331)
- corosolic acid inhibits the reaction [Doxorubicin results in increased negative regulation of cell population proliferation], in Myocytes, Cardiac, Cell Line (PMID 34296331)
- corosolic acid inhibits the reaction [Doxorubicin results in increased negative regulation of mitochondrial membrane potential], in Myocytes, Cardiac, Cell Line (PMID 34296331)
- corosolic acid inhibits the reaction [Ethanol results in increased negative regulation of mitotic cell cycle], in Liver, Cell Line (PMID 26033013)
- corosolic acid inhibits the reaction [Doxorubicin results in increased negative regulation of protein localization to nucleus], in Myocytes, Cardiac, Cell Line (PMID 34296331)
- corosolic acid inhibits the reaction [[Doxorubicin results in increased negative regulation of protein localization to nucleus] which affects the localization of TFEB protein], in Myocytes, Cardiac, Cell Line (PMID 34296331)
- PRKAA2 protein promotes the reaction [corosolic acid inhibits the reaction [Doxorubicin results in increased negative regulation of protein localization to nucleus]], in Myocytes, Cardiac, Cell Line (PMID 34296331)
- PRKAA2 protein promotes the reaction [corosolic acid inhibits the reaction [[Doxorubicin results in increased negative regulation of protein localization to nucleus] which affects the localization of TFEB protein]], in Myocytes, Cardiac, Cell Line (PMID 34296331)
- corosolic acid inhibits the reaction [Doxorubicin results in increased positive regulation of apoptotic DNA fragmentation], in Myocytes, Cardiac, Cell Line (PMID 34296331)
- corosolic acid inhibits the reaction [Doxorubicin results in increased positive regulation of reactive oxygen species biosynthetic process], in Myocytes, Cardiac, Cell Line (PMID 34296331)
- corosolic acid inhibits the reaction [Doxorubicin results in increased protein lipidation involved in autophagosome assembly], in Myocytes, Cardiac, Cell Line (PMID 34296331)
- TFEB protein inhibits the reaction [corosolic acid inhibits the reaction [Doxorubicin results in increased protein lipidation involved in autophagosome assembly]], in Myocytes, Cardiac, Cell Line (PMID 34296331)
- TFEB protein promotes the reaction [bafilomycin A1 inhibits the reaction [corosolic acid inhibits the reaction [Doxorubicin results in increased protein lipidation involved in autophagosome assembly]]], in Myocytes, Cardiac, Cell Line (PMID 34296331)
- corosolic acid inhibits the reaction [Ethanol affects regulation of cytosolic calcium ion concentration], in Liver, Cell Line (PMID 26033013)
- corosolic acid inhibits the reaction [Ethanol affects regulation of mitochondrial membrane potential], in Liver, Cell Line (PMID 26033013)
